zinc chloride
Rattus, Comparative Toxicogenomics Database, MeSH C016837

Interactions in context:
- zinc chloride inhibits the reaction [Cadmium Chloride results in increased expression of COL1A1 mRNA] (PMID 15499971)
- MT1A protein results in decreased susceptibility to zinc chloride (PMID 15288509)
